2-Hydroxyisophthalic acid (cpd09800) in ModelSEED biochemistry

formula C8H4O5, charge -2, mass 180.0; SMILES O=C([O-])c1cccc(C(=O)[O-])c1O; InChIKey WVDGHGISNBRCAO-UHFFFAOYSA-L

Synonyms: 1,3-Benzenedicarboxylic acid, 2-hydroxy-; 2-Hydroxy-1,3-benzenedicarboxylic acid

KEGG C14097

Formed in:
- H2O + O2 + 3-Formylsalicylic acid => H2O2 + H+ + 2-Hydroxyisophthalic acid (rxn04733, EC 1.2.3.-)
Consumed in:
- H+ + 2-Hydroxyisophthalic acid <=> CO2 + SALC (rxn04734, EC 4.1.1.-)